L-asparagine biosynthesis in Bacillus thuringiensis subsp. konkukian (strain 97-27)

Class: Amino-acid biosynthesis

Sub-pathway: L-asparagine from L-aspartate (ammonia route)
Step 1 of 1: Aspartate--ammonia ligase, gene asnA (BT9727_1655), UniProt Q6HKD8, EC 6.3.1.1
  L-aspartate + NH4(+) + ATP = L-asparagine + AMP + diphosphate + H(+) [RHEA:11372]
  Location: Cytoplasm
  Evidence for the pathway: by sequence model
